Organism: Mycobacterium avium

Sub-pathway: pyruvate from D-glyceraldehyde 3-phosphate
Step 1 of 5: Glyceraldehyde-3-phosphate dehydrogenase, gene gapA, UniProt P94915, EC 1.2.1.12
  D-glyceraldehyde 3-phosphate + phosphate + NAD(+) = (2R)-3-phospho-glyceroyl phosphate + NADH + H(+) [RHEA:10300]
  Location: Cytoplasm
  Function: Catalyzes the oxidative phosphorylation of glyceraldehyde 3-phosphate (G3P) to 1,3-bisphosphoglycerate (BPG) using the cofactor NAD. The first reaction step involves the formation of a hemiacetal intermediate between G3P and a cysteine residue, and this hemiacetal intermediate is then oxidized to a thioester, with concomitant reduction of NAD to NADH. The reduced NADH is then exchanged with the second NAD, and the thioester is attacked by a nucleophilic inorganic phosphate to produce BPG.
  Evidence for the pathway: curator inference
Step 2 of 5: Phosphoglycerate kinase, gene pgk, UniProt O32848, EC 2.7.2.3
  (2R)-3-phosphoglycerate + ATP = (2R)-3-phospho-glyceroyl phosphate + ADP [RHEA:14801]
  Location: Cytoplasm

Pathway: glycolysis (carbohydrate degradation) in Mycobacterium avium.
